GPI transamidase component GPI16 (GPI16, YHR188C, UniProt P38875)

Organism: Saccharomyces cerevisiae S288C
Location: Endoplasmic reticulum membrane; Single-pass type I membrane protein
General function: Involved in GPI-anchor transamidase activity
Specific function: Component of the GPI transamidase complex. Involved in transfer of GPI to proteins

Gene Ontology:
Component: membrane part; intrinsic to membrane; integral to membrane; macromolecular complex; protein complex; GPI-anchor transamidase complex; cell part

References:
PMID 8091229, PMID 11483512, PMID 11598210, PMID 14562106